Text mining of the figure suggests these Homo sapiens genes: CDKN2A, ETF1, ZNF346, SLC31A1, TMEM37, ZFP36L2, NPR1

Caption: DEGs involved in the plant hormone signal transduction pathway in response to L. theobromae infection enriched by KEGG analysis.
Paper: Transcriptional response of grapevine to infection with the fungal pathogen Lasiodiplodia theobromae. Wei Zhang, et al. Sci Rep. 2019;9:5387. PMC6441073, Figure 4
Pathway figure: DEGs involved in the plant hormone signal transduction pathway in response to L
